CASZ1: innate immunity interactions
Curated in InnateDB. Organism: Homo sapiens.

- APP interacts with CASZ1 (physical association). protein array, PMID 21832049